Polypeptide chain elongation in Bordetella pertussis (strain Tohama I / ATCC BAA-589 / NCTC 13251)

Class: Protein biosynthesis

Member: Elongation factor P, gene efp (BP2010), UniProt Q7VX16
  Location: Cytoplasm
  Function: Involved in peptide bond synthesis. Stimulates efficient translation and peptide-bond synthesis on native or reconstituted 70S ribosomes in vitro. Probably functions indirectly by altering the affinity of the ribosome for aminoacyl-tRNA, thus increasing their reactivity as acceptors for peptidyl transferase.
  Evidence for the pathway: by sequence model
